ModelSEED biochemistry: compounds

Etoposide glucuronide (cpd08109): formula C35H39O19, charge -1, mass 763.0; SMILES COc1cc([C@@H]2c3cc4c(cc3[C@@H](O[C@@H]3O[C@@H]5CO[C@@H](C)O[C@H]5[C@H](O)[C@H]3O)[C@H]3COC(=O)[C@H]23)OCO4)cc(OC)c1O[C@@H]1O[C@H](C(=O)[O-])[C@@H](O)[C@H](O)[C@H]1O; InChIKey URCVASXWNJQAEH-HDWVWLDDSA-M; synonyms Glucuronosyletoposide; KEGG C11245
6alpha-Glucuronosylhyodeoxycholate (cpd08110): formula C30H46O10, charge -2, mass 566.0; SMILES C[C@H](CCC(=O)[O-])[C@H]1CC[C@H]2[C@@H]3C[C@H](O[C@@H]4O[C@H](C(=O)[O-])[C@@H](O)[C@H](O)[C@H]4O)[C@@H]4C[C@H](O)CC[C@]4(C)[C@H]3CC[C@]12C; InChIKey MAXKTGFGXCXJFY-HHUAQUJWSA-L; synonyms (3alpha,5beta,6alpha)-6-(beta-D-glucopyranuronosyloxy)-3-hydroxycholan-24-oate; 6alpha-(beta-D-glucopyranuronosyloxy)-3alpha-hydroxy-5beta-cholan-24-oate; HDCA-6G(2-); hyodeoxycholate 6-O-(beta-D-glucuronate); KEGG C11246; ChEBI 136905; reaction: UDPglucuronate + Hyodeoxycholate <=> UDP + H+ + 6alpha-Glucuronosylhyodeoxycholate (rxn53391)
DU-6859 (cpd08111): formula C19H18ClF2N3O3, charge 0, mass 409.0; SMILES [NH3+][C@@H]1CN(c2c(F)cc3c(=O)c(C(=O)[O-])cn(C4C[C@@H]4F)c3c2Cl)CC12CC2; InChIKey PNUZDKCDAWUEGK-RDWQBYKPSA-N; synonyms Sitafloxacin; KEGG C11248
Cholesteryl palmitate (cpd08114): formula C43H76O2, charge 0, mass 624.0; SMILES CCCCCCCCCCCCCCCC(=O)O[C@H]1CC[C@@]2(C)C(=CC[C@H]3[C@@H]4CC[C@H]([C@H](C)CCCC(C)C)[C@@]4(C)CC[C@@H]32)C1; InChIKey BBJQPKLGPMQWBU-JADYGXMDSA-N; synonyms (3beta)-cholest-5-en-3-ol hexadecanoate; (3beta)-cholest-5-en-3-yl hexadecanoate; 16:0 Cholesterol ester; CE; CE(16:0); Palmitic acid cholesteryl ester; cholesterol palmitate; cholesteryl hexadecanoate; KEGG C11251; MetaCyc CPD-21814; ChEBI 3663; reaction: Palmitoyl-CoA + Cholesterol <=> CoA + Cholesteryl palmitate (rxn51605)
Chloroneb (cpd08115): formula C8H8Cl2O2, charge 0, mass 206.0; SMILES COc1cc(Cl)c(OC)cc1Cl; InChIKey PFIADAMVCJPXSF-UHFFFAOYSA-N; KEGG C11252
Cefsulodin (cpd08116): formula C22H19N4O8S2, charge -1, mass 531.0; SMILES NC(=O)c1cc[n+](CC2=C(C(=O)[O-])N3C(=O)[C@@H](NC(=O)[C@@H](c4ccccc4)S(=O)(=O)[O-])[C@H]3SC2)cc1; InChIKey SYLKGLMBLAAGSC-QLVMHMETSA-M; KEGG C11253; MetaCyc CPD-19296
Carmine (cpd08117): formula C22H19O13, charge -1, mass 490.0; SMILES Cc1c(C(=O)[O-])c(O)cc2c1C(=O)c1c(O)c([C@H]3O[C@H](CO)[C@@H](O)[C@H](O)[C@H]3O)c(O)c(O)c1C2=O; InChIKey DGQLVPJVXFOQEV-NGOCYOHBSA-M; synonyms Carminic acid; KEGG C11254
Carboxin (cpd08118): formula C12H13NO2S, charge 0, mass 235.0; SMILES CC1=C(C(=O)Nc2ccccc2)SCCO1; InChIKey GYSSRZJIHXQEHQ-UHFFFAOYSA-N; synonyms carbathiin; oxatin; KEGG C11255; MetaCyc CPD0-1366
Calpeptin (cpd08119): formula C20H30N2O4, charge 0, mass 362.0; SMILES CCCC[C@@H](C=O)NC(=O)[C@H](CC(C)C)NC(=O)OCc1ccccc1; InChIKey PGGUOGKHUUUWAF-ROUUACIJSA-N; synonyms N-Cbz-leu-nleu-al; KEGG C11256; MetaCyc CPD0-1359
Calcein AM (cpd08120): formula C46H46N2O23, charge 0, mass 994.0; SMILES CC(=O)OCOC(=O)CN(CC(=O)OCOC(C)=O)Cc1cc2c(cc1OC(C)=O)Oc1cc(OC(C)=O)c(CN(CC(=O)OCOC(C)=O)CC(=O)OCOC(C)=O)cc1C21OC(=O)c2ccccc21; InChIKey BQRGNLJZBFXNCZ-UHFFFAOYSA-N; KEGG C11257
Bitertanol (cpd08121): formula C20H23N3O2, charge 0, mass 337.0; SMILES CC(C)(C)C(O)C(Oc1ccc(-c2ccccc2)cc1)n1cncn1; InChIKey VGPIBGGRCVEHQZ-UHFFFAOYSA-N; KEGG C11258
Aminomethyl propanediol (cpd08123): formula C4H12NO2, charge 1, mass 106.0; SMILES CC([NH3+])(CO)CO; InChIKey UXFQFBNBSPQBJW-UHFFFAOYSA-O; synonyms 2-Amino-2-methyl-1,3-propandiol; KEGG C11260
Amitrole (cpd08124): formula C2H4N4, charge 0, mass 84.0; SMILES Nc1nc[nH]n1; InChIKey KLSJWNVTNUYHDU-UHFFFAOYSA-N; synonyms 2-Amino-1,3,4-triazole; 3-Amino-1,2,4-triazole; 3-amino-1,2,4-triazole; Aminotriazole; Amitrol; aminotriazole; KEGG C11261; MetaCyc CPD0-1491
Azacitidine (cpd08125): formula C8H12N4O5, charge 0, mass 244.0; SMILES Nc1ncn([C@@H]2O[C@H](CO)[C@@H](O)[C@H]2O)c(=O)n1; InChIKey NMUSYJAQQFHJEW-KVTDHHQDSA-N; synonyms 5-Azacytidine; 5-azacytidine; KEGG C11262; MetaCyc CPD-15118
8-Azaadenosine (cpd08128): formula C9H12N6O4, charge 0, mass 268.0; SMILES Nc1ncnc2c1nnn2[C@@H]1O[C@H](CO)[C@@H](O)[C@H]1O; InChIKey OAUKGFJQZRGECT-UUOKFMHZSA-N; KEGG C11265
8-Bromoadenosine (cpd08129): formula C10H12BrN5O4, charge 0, mass 346.0; SMILES Nc1ncnc2c1nc(Br)n2[C@@H]1O[C@H](CO)[C@@H](O)[C@H]1O; InChIKey VJUPMOPLUQHMLE-UUOKFMHZSA-N; KEGG C11266
Biapenem (cpd08130): formula C15H18N4O4S, charge 0, mass 350.0; SMILES C[C@@H](O)[C@H]1C(=O)N2C(C(=O)[O-])=C(SC3Cn4cnc[n+]4C3)[C@H](C)[C@H]12; InChIKey MRMBZHPJVKCOMA-YJFSRANCSA-N; KEGG C11268
Virginiamycin S1 (cpd08131): formula C43H49N7O10, charge 0, mass 823.0; SMILES CCC1NC(=O)C(NC(=O)c2ncccc2O)C(C)OC(=O)C(c2ccccc2)NC(=O)C2CC(=O)CCN2C(=O)C(Cc2ccccc2)N(C)C(=O)C2CCCN2C1=O; InChIKey FEPMHVLSLDOMQC-UHFFFAOYSA-N; synonyms Virginiamycin factor S; KEGG C11269
Acriflavine (cpd08134): formula C27H26ClN6, charge 1, mass 35.0; SMILES C[n+]1c2cc(N)ccc2cc2ccc(N)cc21.Nc1ccc2cc3ccc(N)cc3[nH+]c2c1.[Cl-]; InChIKey PEJLNXHANOHNSU-UHFFFAOYSA-O; KEGG C11273
Tetrachlorosalicylanilide (cpd08135): formula C13H6Cl4NO2, charge -1, mass 348.0; SMILES O=C(Nc1ccccc1)c1c([O-])c(Cl)c(Cl)c(Cl)c1Cl; InChIKey BDOBMVIEWHZYDL-UHFFFAOYSA-M; synonyms 2-Hydroxy-3,4,5,6-tetrachlorobenzanilide; 3,3',4',5-tetrachlorosalicylanilide; TSA; KEGG C11274; MetaCyc CPD-20920
Cetrimonium bromide (cpd08136): formula C19H42BrN, charge 0, mass 80.0; SMILES CCCCCCCCCCCCCCCC[N+](C)(C)C.[Br-]; InChIKey LZZYPRNAOMGNLH-UHFFFAOYSA-M; synonyms CTAB; Cetyltrimethylammonium bromide; Hexadecanyltrimethylammonium bromide; Trimethylcetylammonium bromide; cetyltrimethylammoniumbromide; KEGG C11275; MetaCyc CTAB
ACNU (cpd08137): formula C9H13Cl2N6O2, charge -1, mass 272.0; SMILES Cc1ncc(CNC(=O)N(CCCl)N=O)c(N)n1.[Cl-]; InChIKey KPMKNHGAPDCYLP-UHFFFAOYSA-M; synonyms Nimustine hydrochloride; KEGG C11276
PMEA (cpd08138): formula C8H11N5O4P, charge -1, mass 271.0; SMILES Nc1ncnc2c1ncn2CCOCP(=O)([O-])O; InChIKey SUPKOOSCJHTBAH-UHFFFAOYSA-M; synonyms 9-(2-Phosphonylmethoxyethyl)adenine; Adefovir; KEGG C11277
Aflatoxin B1exo-8,9-epoxide-GSH (cpd08139): formula C27H28N3O13S, charge -1, mass 634.0; SMILES COc1cc2c(c3oc(=O)c4c(c13)CCC4=O)C1C(O2)O[C@@H](SCC(NC(=O)CCC([NH3+])C(=O)[O-])C(=O)NCC(=O)[O-])[C@@H]1O; InChIKey LYDBAPNRLUDIAS-NCQSKUNESA-M; synonyms 8,9-Dihydro-8-(S-glutathionyl)-9-hydroxyaflatoxin B1; KEGG C11278; reaction: GSH + Aflatoxin B1-exo-8,9-epoxide <=> Aflatoxin B1exo-8,9-epoxide-GSH (rxn16246)
Cetrimide (cpd08140): formula C17H38BrN, charge 0, mass 80.0; SMILES CCCCCCCCCCCCCC[N+](C)(C)C.[Br-]; InChIKey CXRFDZFCGOPDTD-UHFFFAOYSA-M; synonyms MTAB; Myristyltrimethylaminium bromide; Tetradecyl trimethyl ammonium bromide; Tetradecyltrimethylammonium bromide; KEGG C11279
Dolastatin 10 (cpd08141): formula C42H69N6O6S, charge 1, mass 785.0; SMILES CCC(C)C(C(CC(=O)N1CCCC1C(OC)C(C)C(=O)NC(Cc1ccccc1)c1nccs1)OC)N(C)C(=O)C(NC(=O)C(C(C)C)[NH+](C)C)C(C)C; InChIKey OFDNQWIFNXBECV-UHFFFAOYSA-O; KEGG C11280
Anisomycin (cpd08142): formula C14H20NO4, charge 1, mass 265.0; SMILES COc1ccc(C[C@H]2[NH2+]C[C@H](O)[C@H]2OC(C)=O)cc1; InChIKey YKJYKKNCCRKFSL-RDBSUJKOSA-O; KEGG C11281
Azidopine (cpd08143): formula C27H26F3N5O5, charge 0, mass 557.0; SMILES CCOC(=O)C1=C(C)N=C(C)C(C(=O)OCCNC(=O)c2ccc(N=[N+]=[N-])cc2)C1c1ccccc1C(F)(F)F; InChIKey HTKKIOBPJFVLCJ-UHFFFAOYSA-N; KEGG C11282
2,4-Dinitrophenylhydrazine (cpd08144): formula C6H6N4O4, charge 0, mass 198.0; SMILES NNc1ccc([N+](=O)[O-])cc1[N+](=O)[O-]; InChIKey HORQAOAYAYGIBM-UHFFFAOYSA-N; synonyms 1-hydrazine-2,4-dinitrobenzene; 2,4-dinitrophebylhydrazine; 2,4-dnph; dinitrophenylhydrazine; hydrazine, (2,4-dinitrophenyl)-; KEGG C11283; MetaCyc DINITROPHENYLHYDRAZINE
Tridemorph (cpd08146): formula C19H40NO, charge 1, mass 297.0; SMILES CCCCCCCCCCCCC[NH+]1CC(C)OC(C)C1; InChIKey YTOPFCCWCSOHFV-UHFFFAOYSA-O; synonyms 2,6-Dimethyl-4-tridecylmorpholine; 2,6-dimethyl-4-tridecyl-morpholine; 4-tridecyl-2,6-dimethylmorpholine; calixine; kalinin; kalixin; morpholine, 2,6-dimethyl-4-tridecyl-; morpholine, 2,6-dimethyl-N-tridecyl-; KEGG C11285; MetaCyc CPD-4505
17beta-Estradiol 3-sulfate-17-(beta-D-glucuronide) (cpd08148): formula C24H30O11S, charge -2, mass 526.0; SMILES C[C@]12CC[C@@H]3c4ccc(OS(=O)(=O)[O-])cc4CC[C@H]3[C@@H]1CC[C@@H]2O[C@@H]1O[C@H](C(=O)[O-])[C@@H](O)[C@H](O)[C@H]1O; InChIKey VRMSCBRLZUCJBX-QXYWQCSFSA-L; synonyms Estradiol 17beta-glucuronide 3-sulfate; KEGG C11289
3-Chlorosalicylanilide (cpd08149): formula C13H9ClNO2, charge -1, mass 246.0; SMILES O=C(Nc1ccccc1)c1cccc(Cl)c1[O-]; InChIKey GOCQZGNVXYJCIZ-UHFFFAOYSA-M; KEGG C11290
N-Acetylleucyl-leucyl-methioninal (cpd08150): formula C19H35N3O4S, charge 0, mass 401.0; SMILES CSCC[C@@H](C=O)NC(=O)[C@H](CC(C)C)NC(=O)[C@H](CC(C)C)NC(C)=O; InChIKey RJWLAIMXRBDUMH-ULQDDVLXSA-N; KEGG C11292
CGA 64251 (cpd08151): formula C14H15Cl2N3O2, charge 0, mass 327.0; SMILES CCC1COC(Cn2cncn2)(c2ccc(Cl)cc2Cl)O1; InChIKey DWRKFAJEBUWTQM-UHFFFAOYSA-N; synonyms Etaconazole; KEGG C11293
CPT-11 (cpd08152): formula C33H39ClN4O6, charge 0, mass 586.0; SMILES CCc1c2c(nc3ccc(OC(=O)N4CCC([NH+]5CCCCC5)CC4)cc13)-c1cc3c(c(=O)n1C2)COC(=O)[C@]3(O)CC.[Cl-]; InChIKey GURKHSYORGJETM-WAQYZQTGSA-N; synonyms CPT 11; Irinotecan hydrochloride; KEGG C11294
NAc-L4Y-amide (cpd08153): formula C35H58N6O7, charge 0, mass 674.0; SMILES CC(=O)NC(CC(C)C)C(=O)NC(CC(C)C)C(=O)NC(CC(C)C)C(=O)NC(CC(C)C)C(=O)NC(Cc1ccc(O)cc1)C(N)=O; InChIKey UDNYENJTSAIONB-UHFFFAOYSA-N; synonyms N-Acetyl-leu-leu-leu-leu-tyr-amide; KEGG C11295
NAc-L3Y-amide (cpd08154): formula C29H47N5O6, charge 0, mass 561.0; SMILES CC(=O)NC(CC(C)C)C(=O)NC(CC(C)C)C(=O)NC(CC(C)C)C(=O)NC(Cc1ccc(O)cc1)C(N)=O; InChIKey BYVOPVHMRPAMSI-UHFFFAOYSA-N; synonyms N-Acetyl-leu-leu-leu-tyr-amide; KEGG C11296
NAc-LLY-amide (cpd08155): formula C23H36N4O5, charge 0, mass 448.0; SMILES CC(=O)NC(CC(C)C)C(=O)NC(CC(C)C)C(=O)NC(Cc1ccc(O)cc1)C(N)=O; InChIKey XKHMCCFBVQTJKS-UHFFFAOYSA-N; synonyms N-Acetyl-leu-leu-tyr-amide; KEGG C11297
f-NLP-ME (cpd08156): formula C23H35N3O5, charge 0, mass 433.0; SMILES CCCCC(NC=O)C(=O)NC(CC(C)C)C(=O)NC(Cc1ccccc1)C(=O)OC; InChIKey CMDJMPUKVKXWBI-UHFFFAOYSA-N; synonyms N-Formyl-norleucyl-leucyl-phenylalanyl-methylester; KEGG C11298
Mikamycin A (cpd08157): formula C28H35N3O7, charge 0, mass 525.0; SMILES CC1=C\[C@@H](O)CC(=O)Cc2nc(co2)C(=O)N2CCC=C2C(=O)O[C@H](C(C)C)[C@H](C)/C=C/C(=O)NC\C=C\1; InChIKey DAIKHDNSXMZDCU-FQTGFAPKSA-N; synonyms Pristinamycin IIA; Streptogramin A; Virginiamycin M1; ostreogrycin A; pristinamycin IIA; streptogramin A; virginiamycin M1; KEGG C11299; MetaCyc CPD-19911
Soraphen A (cpd08158): formula C29H44O8, charge 0, mass 520.0; SMILES CO[C@H]1CCCC[C@@H](c2ccccc2)OC(=O)[C@@H](C)[C@]2(O)O[C@H]([C@@H](C)[C@H](O)[C@H]2OC)[C@@H](C)/C=C/[C@H]1OC; InChIKey WPMGNXPRKGXGBO-LKUPTDPYSA-N; KEGG C11300
Sulfoglycolithocholate (cpd08159): formula C26H41NO7S, charge -2, mass 511.0; SMILES C[C@H](CCC(=O)NCC(=O)[O-])[C@H]1CC[C@H]2[C@@H]3CC[C@@H]4C[C@H](OS(=O)(=O)[O-])CC[C@]4(C)[C@H]3CC[C@]12C; InChIKey FHXBAFXQVZOILS-OETIFKLTSA-L; synonyms Glycolithocholate 3-sulfate; N-(3'-sulfooxy-5beta-cholan-24-oyl)glycine; N-[3alpha-(sulfonatooxy)-5beta-cholan-24-oyl]glycinate; Sulfolithocholylglycine; glycolithocholate 3-sulfate; glycolithocholate sulfate; glycolithocholate-3-sulfate; sulfolithocholylglycine; KEGG C11301; MetaCyc GLYCOLITHOCHOLATE-3-SULFATES; ChEBI 60007; reaction: Adenosine 3-5-bisphosphate + H+ + Sulfoglycolithocholate => 3-phosphoadenylylsulfate + Glycolithocholate (rxn05042)
S-Octyl GSH (cpd08160): formula C18H32N3O6S, charge -1, mass 418.0; SMILES CCCCCCCCSC[C@H](NC(=O)CC[C@H]([NH3+])C(=O)[O-])C(=O)NCC(=O)[O-]; InChIKey MJWCZWAVSJZQNL-KBPBESRZSA-M; synonyms S-Octyl glutathione; KEGG C11302
S-Decyl GSH (cpd08161): formula C20H36N3O6S, charge -1, mass 446.0; SMILES CCCCCCCCCCSC[C@H](NC(=O)CC[C@H]([NH3+])C(=O)[O-])C(=O)NCC(=O)[O-]; InChIKey XAAOGZMKEJNHLW-HOTGVXAUSA-M; synonyms S-decylglutathione; S-Decyl glutathione; KEGG C11303; MetaCyc CPD-21217